Pathway figure: The unfolded protein response (UPR) pathway in Cryptococcus
Paper: The unfolded protein response (UPR) pathway in Cryptococcus. Seon Ah Cheon, et al. Virulence. 2014 Feb 15;5(2):341-350. PMC3956512, F3
Candidate Homo sapiens genes, from OCR of the figure and alias matching: WBP1, ERN1, PPP3CA, RPN1

Caption: Figure 3. The ER stress response and UPR pathways in C. neoformans. The Cryptococcus UPR pathway consists of the Ire1 kinase, a bZIP transcription factor Hxl1, and their target genes. Upon ER stress, the spliceosome-independent unconventional splicing event in HXL1 mRNA occurs. Activated Hxl1 translocates to the nucleus and induces the expression of UPR target genes such as KAR2, which encodes an ER-resident molecular chaperone. The UPR pathway plays Ire1/Hxl1-dependent roles in ER stress response, antifungal drug resistance, and virulence. However, Ire1 also appears to have Hxl1-independent functions. Crosstalk between the UPR and calcineurin pathways via Cna1 is also indicated in Cryptococcus. Black arrows represent positive regulation or activation whereas red barred lines indicate negative regulation or repression. Dotted arrows indicate potential or unclear regulation.
